Reaction: NADP+ + (R)-3-Hydroxybutanoyl-CoA <-> H+ + NADPH + Acetoacetyl-CoA (SABIO-RK)

Mycobacterium smegmatis: acetoacetyl-CoA reductase (EC 1.1.1.36), mabA (P71534). Source: Structural rearrangements occurring upon cofactor binding in the Mycobacterium smegmatis β-ketoacyl-acyl carrier protein reductase MabA (PMID 29717709).
  - Acetoacetyl-CoA + NADPH + H+ => NADP+ + (R)-3-Hydroxybutanoyl-CoA; rate law Hill Cooperativity; recombinant; 25 °C; concentration(Acetoacetyl-CoA) 0.002 M, concentration(NADPH) 0 to 0.0004 M, Hill coefficient(NADPH) 1.7 ± 0.25, concentration(unknown compound) 1e-07 to 2.5e-07 M
  - H+ + NADPH + Acetoacetyl-CoA => NADP+ + (R)-3-Hydroxybutanoyl-CoA; recombinant; 25 °C; kcat 1.14 s^-1, concentration(unknown compound) 1e-07 to 2.5e-07 M, concentration(Acetoacetyl-CoA) 0 to 0.005 M, concentration(NADPH) 0.001 M, Km(Acetoacetyl-CoA) 0.0035 ± 0.00042 M
Spinacia oleracea: 3-oxoacyl-[acyl-carrier-protein] reductase (EC 1.1.1.100). Source: Purification and characterizations of beta-Ketoacyl-[acyl-carrier-protein] reductase, beta-hydroxyacyl-[acyl-carrier-protein] dehydrase, and enoyl-[acyl-carrier-protein] reductase from Spinacia oleracea leaves (PMID 6756317).
  - NADPH + Acetoacetyl-CoA + H+ => NADP+ + (R)-3-Hydroxybutanoyl-CoA; tissue leaf; 25 °C; Vmax 9.567e-05 mol s^-1 g^-1, concentration(unknown compound) 0.0011 mg/ml, Km(Acetoacetyl-CoA) 0.00025 M, concentration(Acetoacetyl-CoA) 0 to 2e-05 M, concentration(NADPH) 0.0002 M